trazodone
Type: synthetic organic, approved drug

Targets:
- 5-HT2A receptor [Htr2a] (antagonist; pKi 7.7-8.2; rat; PMID 11104741, 8876023)
- 5-HT2A receptor [HTR2A] (antagonist; pKi 7.4; human; PMID 15322733)
- 5-HT2B receptor [HTR2B] (antagonist; pKi 7.1; human; PMID 15322733, 11104741)
- 5-HT2C receptor [Htr2c] (antagonist; pKi 6.4-6.7; rat; PMID 11104741, 8876023)
- 5-HT2C receptor [HTR2C] (antagonist; pKi 6.6; human; PMID 15322733)